EC 6.3.2.17, tetrahydrofolate synthase (SABIO-RK enzyme)
Other names: tetrahydropteroyl-gamma-polyglutamate:L-glutamate gamma-ligase (ADP-forming); folylpolyglutamate synthase; folate polyglutamate synthetase; formyltetrahydropteroyldiglutamate synthetase; N10-formyltetrahydropteroyldiglutamate synthetase; folylpoly-gamma-glutamate synthase; folylpolyglutamyl synthetase; folylpoly(gamma-glutamate) synthase; folylpolyglutamate synthetase; folylpoly-gamma-glutamate synthetase-dihydrofolate synthetase; FPGS; tetrahydrofolylpolyglutamate synthase; tetrahydrofolate:L-glutamate gamma-ligase (ADP-forming); tetrahydropteroyl-[gamma-Glu]n:L-glutamate gamma-ligase (ADP-forming)
Class: Ligases > Forming carbon-nitrogen bonds > Acid--amino-acid ligases (peptide synthases)

Reactions measured:
- ATP + L-Glutamate + 5,6,7,8-Tetrahydrofolate <-> ADP + Phosphate + Tetrahydrofolyl-[Glu](2)
- ATP + L-Glutamate + 10-Formyltetrahydrofolate <-> ADP + Phosphate + 10-Formyltetrahydrofolyl L-glutamate
- ATP + L-Glutamate + Dihydropteroate <-> ADP + Phosphate + Dihydrofolate
- ATP + L-Glutamate + Tetrahydrofolyl-[Glu](n) <-> ADP + Phosphate + Tetrahydrofolyl-[Glu](n)
- n-1 ATP + n-1 L-Glutamate + 10-Formyltetrahydrofolyl L-glutamate <-> n-1 ADP + n-1 Phosphate + 10-Formyltetrahydrofolylpolyglutamate
- ATP + L-Glutamate + Tetrahydropteroyl-L-glutamate <-> ADP + Phosphate + Tetrahydropteroylpoly-gamma-diglutamate
- ATP + L-Glutamate + (6R)-5,10-Methylene-5,6,7,8-tetrahydropteroyl-diglutamate <-> ADP + Phosphate + (6R)-5,10-Methylene-5,6,7,8-tetrahydropteroyl-triglutamate